Reaction: 3 NADPH + 3 O2 + Hematoheme <-> 3 H2O + 3 NADP+ + Fe2+ + Carbon monoxide + Hematobiliverdin (SABIO-RK)
MetaNetX Reaction: MNXR131743

Rattus norvegicus: heme oxygenase (EC 1.14.14.18), Hmox1 (P06762). Source: Oxidation of heme c derivatives by purified heme oxygenase. Evidence for the presence of one molecular species of heme oxygenase in the rat liver (PMID 6809753).
  O2 + Hematoheme + NADPH => Fe2+ + H2O + Hematobiliverdin + Carbon monoxide + NADP+; tissue liver; rate law Michaelis-Menten; pH 7.4, 37 °C; concentration(Hematoheme) 4e-06 to 5e-05 M, concentration(NADPH) 0.0004 M, concentration(unknown compound) 0.003 mg/ml, Km(Hematoheme) 1e-05 M